PERK regulates gene expression

Organism: Homo sapiens
Source: Reactome R-HSA-381042; GO: PERK-mediated unfolded protein response (GO:0036499)

PERK (EIF2AK3) is a single-pass transmembrane protein located in the endoplasmic reticulum (ER) membrane such that the N-terminus of PERK is luminal and the C-terminus is cytosolic. PERK is maintained in an inactive form by interaction of its luminal domain with BiP, an ER chaperone. BiP also binds unfolded proteins and so BiP dissociates from PERK when unfolded proteins accumulate in the ER. Dissociated PERK monomers spontaneously form homodimers and the homodimeric form of PERK possesses kinase activity in its cytosolic C-terminal domain. The kinase specifically phosphorylates the translation factor eIF2alpha at Ser52, resulting in an arrest of translation. Thus translation of proteins targeted to the ER is downregulated. The translation arrest also causes depletion of Cyclin D1, a rapidly turned over protein. The depletion of Cyclin D1 in turn causes arrest of the cell cycle in G1 phase.
PMID: 18436705, 18038217, 18048764, 17956313

Parent pathway: Unfolded Protein Response (UPR)
Child pathways:
- ATF4 activates genes in response to endoplasmic reticulum stress

Steps in order:

Step 1. Dissociation of PERK:BiP Heterodimer
Equation: PERK:BiP [endoplasmic reticulum membrane] + unfolded protein [endoplasmic reticulum lumen] => EIF2AK3 [endoplasmic reticulum membrane] + BiP:Unfolded Protein [endoplasmic reticulum lumen]
PERK (EIF2AK3) is a single-pass transmembrane protein located in the Endoplasmic Reticulum (ER) membrane. PERK has an N-terminal luminal domain and a C-terminal cytosolic domain. It is maintained in an inactive state by association of its luminal domain with BiP, a chaperone in the ER. Because BiP also binds unfolded proteins, BiP dissociates from PERK when unfolded proteins exceed chaperone activity in the ER.
Where:
  PERK:BiP = complex of EIF2AK3, HSPA5
  BiP:Unfolded Protein = complex of HSPA5, unfolded protein
PMID: 11907036, 17956313
Next: step 2

Step 2. Dimerization of PERK
Equation: 2 EIF2AK3 => PERK dimer
Takes place in: endoplasmic reticulum membrane
Once dissociated from BiP, PERK (EIF2AK3) monomers form homodimers, the active form of the protein.
Where:
  PERK dimer = complex of 2 EIF2AK3
PMID: 11907036, 17956313
Next: step 3

Step 3. EIF2AK3 (PERK) phosphorylates EIF2S1 (eIF2-alpha)Phosphorylation of eIF2-alpha by PERK
Equation: MP + ATP => ADP + p-S52-EIF2S1:EIF2S2:EIF2S3
Takes place in: cytosol
Enzyme or catalyst: PERK dimer [endoplasmic reticulum membrane], protein serine/threonine kinase activity (EC 2.7.11.-)
The C-terminal domain of PERK (EIF2AK3) has kinase activity when PERK homodimerizes. PERK kinase specifically phosphorylates Ser52 of eIF2-alpha, causing an arrest in translation. The result is that translation of ER-targeted proteins is halted on ribosomes in the vicinity of activated PERK. The general arrest of translation results in the loss of short-lived proteins such as Cyclin D1, causing an arrest of the cell cycle in G1.
Where:
  MP = complex of EIF2S3, EIF2S2, EIF2S1
  p-S52-EIF2S1:EIF2S2:EIF2S3 = complex of EIF2S3, p-S52-EIF2S1, EIF2S2
  p-S52-EIF2S1: with O-phospho-L-serine at 52
PMID: 11907036, 16288713, 12370288, 10026192, 18664456, 17956313
Next: step 4

Step 4. Translation of ATF4
Equation: ATF4 mRNA [cytosol] => ATF4 [nucleoplasm]
Activators (+): p-S52-EIF2S1:EIF2S2:EIF2S3 [cytosol]
ATF4 mRNA is translated to yield ATF4 protein, which then transits to the nucleus (Blais et al. 2004, Ross et al. 2018). The mRNA of ATF4 contains 2 upstream ORFs (uORFs) (Ross et al. 2018 and inferred from the mouse homolog). The second uORF overlaps the ORF encoding ATF4 and thus prevents translation of ATF4. When EIF2S1 (eIF2-alpha) is phosphorylated, translation initiation is decreased overall, translation of the uORFs is suppressed, and translation of the ORF encoding ATF4 is increased (Blais et al. 2004, Ross et al. 2018, and inferred from mouse homologs).
PMID: 30551605, 15314157
Follows, from another pathway: p-T,T486,T488-EIF2AK1 phosphorylates EIF2S1 (eIF2-alpha) (in Response of EIF2AK1 (HRI) to heme deficiency); p-T899-EIF2AK4 (GCN2) phosphorylates EIF2AS1 (in Response of EIF2AK4 (GCN2) to amino acid deficiency)
Leads on, in another pathway, to: ATF4 binds the CEBPB gene (in Response of EIF2AK4 (GCN2) to amino acid deficiency); Expression of CCL2 (in ATF4 activates genes in response to endoplasmic reticulum stress); ATF4 and a CEBP protein bind the TRIB3 promoter (in Response of EIF2AK1 (HRI) to heme deficiency); ATF4 binds the ATF3 gene (in Response of EIF2AK4 (GCN2) to amino acid deficiency); ATF4 binds the PPP1R15A (GADD34) promoter (in Response of EIF2AK1 (HRI) to heme deficiency); Expression of DDIT3 (CHOP, GADD153) in response to unfolded protein (in ATF6 (ATF6-alpha) activates chaperone genes); ATF4 and CEBPB,CEBPG bind the ASNS gene (in Response of EIF2AK1 (HRI) to heme deficiency); Expression of IL-8 (in ATF4 activates genes in response to endoplasmic reticulum stress); ATF4, CEBPB, and ATF3 bind the CHAC1 promoter (in Response of EIF2AK1 (HRI) to heme deficiency); ATF4 and a CEBP protein bind the ATF5 promoter (in Response of EIF2AK1 (HRI) to heme deficiency); Expression of GRB10 (in Response of EIF2AK1 (HRI) to heme deficiency); Expression of ASNS (Asparagine Synthetase) (in Response of EIF2AK1 (HRI) to heme deficiency); ATF4 binds the DDIT3 promoter (in Response of EIF2AK1 (HRI) to heme deficiency); Expression of HERPUD (in ATF4 activates genes in response to endoplasmic reticulum stress); ATF4 and phospho-ATF2 bind the DDIT3 promoter (in Response of EIF2AK4 (GCN2) to amino acid deficiency); Expression of IGFBP1 (in ATF4 activates genes in response to endoplasmic reticulum stress); Expression of ATF3 (in Response of EIF2AK4 (GCN2) to amino acid deficiency)

Members (sub-pathways included) (32): ASNS, ATF3, ATF4, ATF6, CCL2, CEBPB, CEBPG, CXCL8, DCP2, DDIT3, DIS3, EIF2AK3, EIF2S1, EIF2S2, EIF2S3, EXOSC1, EXOSC2, EXOSC3, EXOSC4, EXOSC5, EXOSC6, EXOSC7, EXOSC8, EXOSC9, HERPUD1, HSPA5, IGFBP1, KHSRP, NFYA, NFYB, NFYC, PARN